MCC-257
Rattus norvegicus, Comparative Toxicogenomics Database, MeSH C509574

Interactions in context:
- MCC-257 inhibits the reaction [Methylmercury Compounds results in decreased phosphorylation of NTRK1 protein] (PMID 25545984)
- MCC-257 inhibits the reaction [staurosporine aglycone results in decreased phosphorylation of NTRK1 protein] (PMID 25545984)

Effects on cell and tissue processes:
- MCC-257 inhibits the reaction [Methylmercury Compounds results in increased apoptotic process], in PC12 Cells (PMID 25545984)
- MCC-257 inhibits the reaction [Methylmercury Compounds results in increased apoptotic process], in Cerebellum (PMID 25545984)
- MCC-257 inhibits the reaction [staurosporine aglycone results in increased apoptotic process], in PC12 Cells (PMID 25545984)
- MCC-257 inhibits the reaction [Methylmercury Compounds results in decreased cell population proliferation], in PC12 Cells (PMID 25545984)
- MCC-257 inhibits the reaction [staurosporine aglycone results in decreased cell population proliferation], in PC12 Cells (PMID 25545984)
